CTNNB1 (part 2 of 2)
Organism: Homo sapiens
Identifier: P35222
Protein name: Catenin beta-1

Regulation collected from pathway and interaction resources:
1. RPS6KA5 (Ribosomal protein S6 kinase alpha-5) activates CTNNB1 [REACH, SIGNOR, Sparser; PMID 27196759, 28245913]
2. RUVBL1 (RuvB-like 1) acts on CTNNB1 [CancerCellMap, HINT, HPRD, KEGG, SPIKE, Wang; PMID 9843967, 18087039]
3. RXRA (Retinoic acid receptor RXR-alpha) inhibits CTNNB1 [BioGRID, HPRD, Lit-BM-17, SIGNOR; PMID 12771132, 25241761]
4. SIRT1 (NAD-dependent protein deacetylase sirtuin-1) activates (majority of sources) or inhibits CTNNB1 [KEGG, REACH, SIGNOR; PMID 28583374, 27776347]
5. SMURF2 (E3 ubiquitin-protein ligase SMURF2) activates CTNNB1 [SignaLink3; PMID 16950122, 23331499]
6. SOX4 (Transcription factor SOX-4) activates CTNNB1 [SIGNOR, Wang; PMID 17875931, 24970928]
7. UBE2B (Ubiquitin-conjugating enzyme E2 B) acts on CTNNB1 [ACSN, BioGRID, HINT; PMID 22705350, 18339854]
8. VDR (Vitamin D3 receptor) activates CTNNB1 [SignaLink3; PMID 11470825, 23331499]
9. ADNP (Activity-dependent neuroprotector homeobox protein) activates CTNNB1 [SIGNOR; PMID 32533114]
10. ADRM1+PSMA1+PSMA2+PSMA3+PSMA4+PSMA5+PSMA6+PSMA7+PSMB1+PSMB2+PSMB3+PSMB4+PSMB5+PSMB6+PSMB7+PSMC1+PSMC2+PSMC3+PSMC4+PSMC5+PSMC6+PSMD1+PSMD11+PSMD12+PSMD13+PSMD14+PSMD2+PSMD3+PSMD4+PSMD6+PSMD7+PSMD8+SEM1 complex inhibits CTNNB1 [SIGNOR; PMID 9233789]
11. APC+PUF60+SIAH1+SKP1+TBL1X complex inhibits CTNNB1 [SIGNOR; PMID 20181957]
12. BDNF (Neurotrophic factor BDNF precursor form) activates CTNNB1 [REACH, Wang; PMID 21903109]
13. CALM1 (Calmodulin-1) activates CTNNB1 [KEGG, REACH; PMID 27438855]
14. CAMK2B (Calcium/calmodulin-dependent protein kinase type II subunit beta) inhibits CTNNB1 [SIGNOR, iPTMnet; PMID 24117889]
15. CARM1 (Histone-arginine methyltransferase CARM1) activates CTNNB1 [CA1, Cui2007, Wang; PMID 11983685]
16. CASP3 (Caspase-3) inhibits (majority of sources) or activates CTNNB1 [HPRD, SPIKE, Wang; PMID 9348292]
17. CCND1+CDK6 complex inhibits CTNNB1 [SIGNOR; PMID 17208333]
18. CDH12 (Cadherin-12) activates CTNNB1 [SIGNOR; PMID 21255999]
19. CDH13 (Cadherin-13) activates CTNNB1 [SIGNOR; PMID 21255999]
20. CDH17 (Cadherin-17) activates CTNNB1 [SIGNOR; PMID 21255999]
21. CDH18 (Cadherin-18) activates CTNNB1 [SIGNOR; PMID 21255999]
22. CDH19 (Cadherin-19) activates CTNNB1 [SIGNOR; PMID 21255999]
23. CDH20 (Cadherin-20) activates CTNNB1 [SIGNOR; PMID 21255999]
24. CDH22 (Cadherin-22) activates CTNNB1 [SIGNOR; PMID 21255999]
25. CDH23 (Cadherin-23) activates CTNNB1 [SIGNOR; PMID 21255999]
26. CDH4 (Cadherin-4) activates CTNNB1 [SIGNOR; PMID 21255999]
27. CDK6 (Cyclin-dependent kinase 6) inhibits (majority of sources) or activates CTNNB1 [HPRD, HPRD-phos, InnateDB, NetPath, PhosphoSite, REACH, SIGNOR, SPIKE, Sparser, Wang, iPTMnet, phosphoELM; PMID 17208333]
28. CDX2 (Homeobox protein CDX-2) inhibits CTNNB1 [REACH, Wang; PMID 26910375]
29. CSK (Tyrosine-protein kinase CSK) acts on CTNNB1 [dbPTM; PMID 11279024]
30. CSNK2B (Casein kinase II subunit beta) activates CTNNB1 [HPRD, HPRD-phos, PhosphoSite, SIGNOR, Wang, iPTMnet, phosphoELM; PMID 12432063]
31. DAB2IP (Disabled homolog 2-interacting protein) inhibits CTNNB1 [SIGNOR; PMID 20080667]
32. FANCL (E3 ubiquitin-protein ligase FANCL) activates CTNNB1 [SIGNOR; PMID 22653977]
33. FHIT (Bis(5'-adenosyl)-triphosphatase) inhibits CTNNB1 [DIP, IntAct, SIGNOR; PMID 18077326]
34. GNRHR (Gonadotropin-releasing hormone receptor) activates CTNNB1 [SPIKE; PMID 17717075]
35. HIPK2 (Homeodomain-interacting protein kinase 2) acts on CTNNB1 [REACH, RLIMS-P, Sparser, iPTMnet; PMID 20307497]
36. IRF2BPL (Probable E3 ubiquitin-protein ligase IRF2BPL) inhibits CTNNB1 [SIGNOR; PMID 29374064]
37. KAT2B (Histone acetyltransferase KAT2B) acts on CTNNB1 [ACSN, iPTMnet; PMID 18987336]
38. KDR (Vascular endothelial growth factor receptor 2) acts on CTNNB1 [HPRD, PhosphoPoint; PMID 12920240]
39. LZTS2 (Leucine zipper putative tumor suppressor 2) inhibits CTNNB1 [InnateDB, KEGG; PMID 17000760]
40. MAML1 (Mastermind-like protein 1) activates CTNNB1 [SIGNOR; PMID 17875709]
41. MAPK12 (Mitogen-activated protein kinase 12) acts on CTNNB1 [PhosphoSite, Sparser, iPTMnet; PMID 32895507]
42. MST1R (Macrophage-stimulating protein receptor) activates CTNNB1 [SIGNOR; PMID 21423209]
43. NKD1 (Protein naked cuticle homolog 1) inhibits CTNNB1 [SPIKE; PMID 21490931]
44. NLK (Serine/threonine-protein kinase NLK) inhibits CTNNB1 [CancerCellMap, NetPath, Wang; PMID 12556497]
45. PPP2CA+PPP2R5A+PTPA complex activates (majority of sources) or inhibits CTNNB1 [SPIKE; PMID 19061640]
46. PRKN (E3 ubiquitin-protein ligase parkin) activates CTNNB1 [SPIKE; PMID 20418918]
47. PTPN14 (Tyrosine-protein phosphatase non-receptor type 14) acts on CTNNB1 [DEPOD, HPRD; PMID 12808048]
48. PTPN23 (Tyrosine-protein phosphatase non-receptor type 23) acts on CTNNB1 [DEPOD; PMID 21724833]
49. PTPRB (Receptor-type tyrosine-protein phosphatase beta) activates CTNNB1 [KEGG, SPIKE, Wang; PMID 19167335]
50. PTPRK (Receptor-type tyrosine-protein phosphatase kappa) acts on CTNNB1 [DEPOD, HPRD; PMID 8663237]
51. RET (Proto-oncogene tyrosine-protein kinase receptor Ret) acts on CTNNB1 [REACH, iPTMnet; PMID 25970250]
52. SOX3 (Transcription factor SOX-3) inhibits CTNNB1 [SIGNOR; PMID 10549281]
53. SOX6 (Transcription factor SOX-6) inhibits CTNNB1 [SIGNOR; PMID 26893351]
54. TGFBR1 (TGF-beta receptor type-1) acts on CTNNB1 [HPRD, PhosphoPoint; PMID 12000714]
55. TGFBR2 (TGF-beta receptor type-2) acts on CTNNB1 [CancerCellMap, HPRD, NetPath, PhosphoPoint, SPIKE, Wang; PMID 12000714]
56. TLE5 (TLE family member 5) activates CTNNB1 [SPIKE, Wang; PMID 20676368]
57. TRIM33 (E3 ubiquitin-protein ligase TRIM33) inhibits CTNNB1 [SIGNOR; PMID 25639486]
58. Signalling regulators without a cited paper, each activates CTNNB1: ADAM10, AFDN, BCL2, CBLL1, CDK1, CRIP1, DKK1, DKK2, DKK3, ILK, KREMEN2, MACF1, MMP3, MMP7, NTRK2, PRKX, PRL, RAN, RAP1A, RAP1B, SNAI2, TFF1, TFF2, TFF3, VWCE [Wang]; KRIT1 [KEGG]; PSMB6 [Cui2007, Wang]; ROCK1, ROCK2 [KEGG-MEDICUS]
59. Signalling regulators without a cited paper, each inhibits CTNNB1: APC+AXIN2+GSK3B [KEGG-MEDICUS]; APH1A, APH1B, CDC42, CDX1, CITED1, DVL2, E2F1, FRAT1, NCSTN, PPP2R5D, PSENEN, SUCLA2, TBL1XR1, VHL [Wang]; INSR [SPIKE]; NCOA1, SAR1A, SLK, SYNM [KEGG]; SUFU [Cui2007, Wang]; TBL1Y [KEGG, Wang]
60. Signalling regulators without a cited paper, each acts on CTNNB1: CAMK2A [HPRD, PhosphoSite, iPTMnet, phosphoELM]; MAP3K2 [PhosphoSite]; SGK1 [PhosphoPoint]; TTBK1, TTBK2, VRK1, VRK2, VRK3 [HPRD, PhosphoSite, phosphoELM]
61. TP53 (Cellular tumor antigen p53) represses transcription of CTNNB1 [ExTRI, GEREDB, PAZAR, RegNetwork, TFactS, TRED, TRRUST, DoRothEA confidence A; PMID 11564862, 18245266, 18372914, 18758483, 19411072, 20064927, 20697347, 20729811, 21691299, 24473123]
62. PPARG (Peroxisome proliferator-activated receptor gamma) represses transcription of CTNNB1 [ExTRI, GEREDB, NTNU.Curated, SIGNOR; PMID 12021175, 14764597, 15190077, 19075513, 20303941]
63. AR (Androgen receptor) induces transcription of CTNNB1 [GEREDB, HTRIdb, SIGNOR, TRRUST, DoRothEA confidence D; PMID 11916967, 18535113, 18673534, 20610535]
64. TCF7L2 (Transcription factor 7-like 2) induces transcription of CTNNB1 [NTNU.Curated, TFactS, TRRUST, DoRothEA confidence A; PMID 14706452, 19347947, 24214913, 24317174]
65. E2F1 (Transcription factor E2F1) represses transcription of CTNNB1 [ExTRI, NTNU.Curated; PMID 14706452, 18794899]
66. LEF1 (Lymphoid enhancer-binding factor 1) induces transcription of CTNNB1 [ExTRI, NTNU.Curated, RegNetwork, TRED, TRRUST, DoRothEA confidence A; PMID 11326276, 19360103]
67. SMAD3 (SMAD family member 3) induces transcription of CTNNB1 [ExTRI, GEREDB, NTNU.Curated, RegNetwork, TRED, DoRothEA confidence D; PMID 14706452, 16484320]
68. SMAD7 (SMAD family member 7) induces transcription of CTNNB1 [TFactS; PMID 1568439, 15684397]
69. SOX17 (Transcription factor SOX-17) represses transcription of CTNNB1 [ExTRI, GEREDB, NTNU.Curated; PMID 19301122, 21957254]
70. ZNF24 (Zinc finger protein 24) induces transcription of CTNNB1 [ExTRI, NTNU.Curated, TRRUST, DoRothEA confidence D; PMID 22213192, 24224020]
71. BCL11B (B-cell lymphoma/leukemia 11B) represses transcription of CTNNB1 [ExTRI, NTNU.Curated; PMID 20384631]
72. CREB1 (Cyclic AMP-responsive element-binding protein 1) induces transcription of CTNNB1 [SIGNOR; PMID 10775268]
73. CTNNB1 (Catenin beta-1) represses transcription of CTNNB1 [TFactS; PMID 16959035]
74. EGR1 (Early growth response protein 1) induces transcription of CTNNB1 [ExTRI, NTNU.Curated, PAZAR, RegNetwork, TRED, DoRothEA confidence A; PMID 18798221]
75. ESR1 (Estrogen receptor) represses transcription of CTNNB1 [PAZAR, TRRUST, DoRothEA confidence A; PMID 16628468]
76. FOSB+JUN complex induces transcription of CTNNB1 [ExTRI, NTNU.Curated, TFactS; PMID 14706452]
77. FOSB+JUNB complex induces transcription of CTNNB1 [ExTRI, NTNU.Curated, TFactS; PMID 14706452]
78. FOSB+JUND complex induces transcription of CTNNB1 [ExTRI, NTNU.Curated, TFactS; PMID 14706452]
79. FOSL1+JUN complex induces transcription of CTNNB1 [ExTRI, NTNU.Curated, TFactS; PMID 14706452]
80. FOSL1+JUNB complex induces transcription of CTNNB1 [ExTRI, NTNU.Curated, TFactS; PMID 14706452]
81. FOSL1+JUND complex induces transcription of CTNNB1 [ExTRI, NTNU.Curated, TFactS; PMID 14706452]
82. FOSL2+JUN complex induces transcription of CTNNB1 [ExTRI, NTNU.Curated, TFactS; PMID 14706452]
83. FOSL2+JUNB complex induces transcription of CTNNB1 [ExTRI, NTNU.Curated, TFactS; PMID 14706452]
84. FOSL2+JUND complex induces transcription of CTNNB1 [ExTRI, NTNU.Curated, TFactS; PMID 14706452]
85. FOS+JUN complex induces transcription of CTNNB1 [ExTRI, NTNU.Curated, TFactS; PMID 14706452]
86. FOS+JUNB complex induces transcription of CTNNB1 [ExTRI, NTNU.Curated, TFactS; PMID 14706452]
87. FOS+JUND complex induces transcription of CTNNB1 [ExTRI, NTNU.Curated, TFactS; PMID 14706452]
88. FOXP3 (Forkhead box protein P3) regulates transcription of CTNNB1 [HTRIdb; PMID 20554955]
89. GLI3 (Transcription activator GLI3) induces transcription of CTNNB1 [Pavlidis2021; PMID 21452227]
90. HNF4A (Hepatocyte nuclear factor 4-alpha) induces transcription of CTNNB1 [ExTRI, NTNU.Curated, PAZAR, DoRothEA confidence D; PMID 24214913]
91. JUN complex induces transcription of CTNNB1 [ExTRI, NTNU.Curated, TFactS; PMID 14706452]
92. JUN (Transcription factor Jun) induces transcription of CTNNB1 [NTNU.Curated, TFactS, DoRothEA confidence D; PMID 14706452]
93. JUNB complex induces transcription of CTNNB1 [ExTRI, NTNU.Curated, TFactS; PMID 14706452]
94. JUNB+JUND complex induces transcription of CTNNB1 [ExTRI, NTNU.Curated, TFactS; PMID 14706452]
95. JUND complex induces transcription of CTNNB1 [ExTRI, NTNU.Curated, TFactS; PMID 14706452]
96. JUN+JUNB complex induces transcription of CTNNB1 [ExTRI, NTNU.Curated, TFactS; PMID 14706452]
97. JUN+JUND complex induces transcription of CTNNB1 [ExTRI, NTNU.Curated, TFactS; PMID 14706452]
98. KLF4 (Krueppel-like factor 4) induces transcription of CTNNB1 [ExTRI, NTNU.Curated; PMID 23451207]
99. MYH9 (Myosin-9) induces transcription of CTNNB1 [SIGNOR; PMID 32685004]
100. NELFCD (Negative elongation factor C/D) represses transcription of CTNNB1 [TRRUST; PMID 20735431]
101. NKX2-5 (Homeobox protein Nkx-2.5) represses transcription of CTNNB1 [SIGNOR, TRRUST, DoRothEA confidence D; PMID 19479054]
102. NR2F2 (COUP transcription factor 2) induces transcription of CTNNB1 [ExTRI, NTNU.Curated; PMID 22292058]
103. PAX5 (Paired box protein Pax-5) induces transcription of CTNNB1 [ExTRI, NTNU.Curated; PMID 14706452]
104. RXRB (Retinoic acid receptor RXR-beta) represses transcription of CTNNB1 [ExTRI, NTNU.Curated; PMID 20844001]
105. SIRT1 (NAD-dependent protein deacetylase sirtuin-1) represses transcription of CTNNB1 [TRRUST; PMID 22245592]
106. SNAI2 (Zinc finger protein SNAI2) represses transcription of CTNNB1 [ExTRI, NTNU.Curated; PMID 23160379]
107. SOX2 (Transcription factor SOX-2) induces transcription of CTNNB1 [ExTRI, NTNU.Curated; PMID 23545177]
108. SOX6 (Transcription factor SOX-6) represses transcription of CTNNB1 [TRRUST, DoRothEA confidence D; PMID 21084391]
109. SOX9 (Transcription factor SOX-9) represses transcription of CTNNB1 [ExTRI, NTNU.Curated; PMID 22523547]
110. SRY (Sex-determining region Y protein) represses transcription of CTNNB1 [ExTRI, NTNU.Curated; PMID 22523547]
111. STAT3 (Signal transducer and activator of transcription 3) induces transcription of CTNNB1 [ARACNe-GTEx, ExTRI, HTRI, HTRIdb, NTNU.Curated, Pavlidis2021, DoRothEA confidence D; PMID 20830236]
112. TFAP2A (Transcription factor AP-2-alpha) induces transcription of CTNNB1 [ExTRI, NTNU.Curated, RegNetwork, TRED, DoRothEA confidence D; PMID 22511755]
113. THRA (Thyroid hormone receptor alpha) induces transcription of CTNNB1 [ExTRI, GEREDB, KEGG, NTNU.Curated; PMID 16581794]
114. THRB (Thyroid hormone receptor beta) represses transcription of CTNNB1 [ExTRI, KEGG, NTNU.Curated; PMID 20844001]
115. TP63 (Tumor protein 63) induces transcription of CTNNB1 [ExTRI, NTNU.Curated; PMID 23837456]
116. ZEB1 (Zinc finger E-box-binding homeobox 1) represses transcription of CTNNB1 [ExTRI, NTNU.Curated; PMID 23160379]
117. ZIC1 (Zinc finger protein ZIC 1) induces transcription of CTNNB1 [ExTRI, NTNU.Curated; PMID 14706452]
118. hsa-miR-200a-3p targets the mRNA of CTNNB1 [miRTarBase; PMID 19703993, 19931509, 22211245, 26878281, 28302418]
119. hsa-miR-214 targets the mRNA of CTNNB1 [miRTarBase; PMID 22962603, 23068095, 26807179]
120. hsa-miR-142-3p targets the mRNA of CTNNB1 [miRTarBase; PMID 32983253, 33643894]
121. hsa-miR-181a-5p targets the mRNA of CTNNB1 [miRTarBase; PMID 28086904, 35336965]
122. hsa-miR-139 targets the mRNA of CTNNB1 [miRTarBase; PMID 32641995]
123. hsa-miR-3162-3p targets the mRNA of CTNNB1 [miRTarBase; PMID 26959414]
124. hsa-miR-34a targets the mRNA of CTNNB1 [miRTarBase; PMID 33740991]
125. hsa-miR-34a* targets the mRNA of CTNNB1 [miRTarBase; PMID 22421157]
126. hsa-miR-34b;hsa-miR-34b* targets the mRNA of CTNNB1 [miRTarBase; PMID 22421157]
127. hsa-miR-34c-3p targets the mRNA of CTNNB1 [miRTarBase; PMID 22421157]
128. hsa-miR-370-3p targets the mRNA of CTNNB1 [miRTarBase; PMID 27138069]
129. hsa-miR-496 targets the mRNA of CTNNB1 [miRTarBase; PMID 32318572]
130. hsa-miR-548c-5p targets the mRNA of CTNNB1 [ncRDeathDB; PMID 23077462]
131. Small molecules without a cited paper, each acts on CTNNB1: 11707110, 121513889, 216239, 216326, 25102847, 3902, 5291, 5426, 5743, 6442177, 6918289, 71496458 [CancerDrugsDB]
132. MALAT1 acts on CTNNB1 [ncRDeathDB; PMID 25600645]
133. lincRNA-UFC1 acts on CTNNB1 [ncRDeathDB; PMID 25449213]
134. Phosphorylation at Ser29 by CSNK2A1 [HPRD, KEA, PhosphoSite, SIGNOR; PMID 12432063]; CSNK2B [HPRD, KEA, PhosphoSite, SIGNOR; PMID 12432063]; CSNK2A2 [HPRD, PhosphoSite, SIGNOR; PMID 12432063]
135. Phosphorylation at Tyr30 by JAK3 [PhosphoSite, REACH, SIGNOR, Sparser; PMID 28821617]
136. Phosphorylation at Ser33 by GSK3B [BEL-Large-Corpus, HPRD, KEA, PhosphoSite, REACH, RLIMS-P, SIGNOR, Sparser, phosphoELM; PMID 11818547, 12000790, 12114015, 12051714, 11955436, 12957350, 16039586, 16293724, 16520547, 18070361, 18644116, 19060929, 19223551, 19303846, 19565571, 19631635, 19675674, 19711366, 20137080, 20215423, 20302655, 21035499, 21329734, 21562161, 21986938, 22074601, 22640743, 23056571, 23076981, 23151663, 23243000, 23552738, 23778311, 24931005, 24975844, 25136145, 25352148, 25360740, 25366337, 25482131, 25546293, 25644994, 26014148, 26189775, 26373837, 26453498, 26606677, 26892600, 26905812, 26910375, 27068260, 27158593, 27281614, 27462866, 27471566, 27672271, 27683053, 28183999, 28220106, 28337019, 28430641, 28529629, 28697793, 28790389, 28977889, 29024409, 29183346, 29805709, 29968965, 30143633, 30271168, 30279527, 30404206, 30605343, 30968157, 32474680, 32575075, 32695004, 32814878, 33052244, 33518533, 33918146, 34240584]; APC [REACH, SIGNOR, Sparser; PMID 19631635, 27768599, 11955436, 16293724, 19303846]; AXIN1 [REACH, SIGNOR, Sparser; PMID 19631635, 27768599, 11955436, 16293724, 19303846]; GSK3A [HPRD, KEA, PhosphoSite, phosphoELM; PMID 11818547, 12000790, 12051714, 12114015]; PRKCA [REACH, SIGNOR; PMID 23071615, 25058461, 32294900]; NEK2 [REACH, SIGNOR; PMID 30968157]; CHUK [HPRD, PhosphoSite, phosphoELM]; MAPK8 [HPRD, PhosphoSite, phosphoELM]
137. Phosphorylation at Ser37 by GSK3B [HPRD, KEA, PhosphoSite, REACH, RLIMS-P, SIGNOR, Sparser, phosphoELM; PMID 11818547, 12000790, 12114015, 12051714, 11955436, 11967263, 12957350, 16039586, 16293724, 18070361, 18221734, 18644116, 19223551, 19303846, 19667122, 19711366, 20137080, 20215423, 20302655, 20688898, 21035499, 21329734, 21562161, 22074601, 23056571, 23076981, 23552738, 23778311, 24931005, 25136145, 25352148, 25366337, 25482131, 25639486, 25644994, 26014148, 26189775, 26373837, 26453498, 26892600, 26905812, 26910375, 27068260, 27098453, 27158593, 27281614, 27462866, 27507058, 27672271, 27683053, 27773936, 28430641, 28529629, 28549350, 28697793, 29183346, 29387014, 29455668, 29805709, 29968965, 30143633, 30271168, 30279527, 30404206, 30605343, 30968157, 32474680, 32575075, 32695004, 32814878, 33052244, 33918146]; APC [REACH, SIGNOR, Sparser; PMID 26910375, 27768599, 11955436, 16293724, 19303846]; AXIN1 [REACH, SIGNOR, Sparser; PMID 26910375, 27768599, 11955436, 16293724, 19303846]; GSK3A [HPRD, KEA, PhosphoSite, phosphoELM; PMID 11818547, 12000790, 12051714, 12114015]; PRKCA [REACH, SIGNOR; PMID 23071615, 25058461]; NEK2 [REACH, SIGNOR; PMID 30968157]; MAPK8 [HPRD, PhosphoSite, REACH, phosphoELM; PMID 22369945]; CHUK [HPRD, PhosphoSite, phosphoELM]
138. Phosphorylation at Thr41 by GSK3B [BEL-Large-Corpus, HPRD, KEA, PhosphoSite, REACH, RLIMS-P, SIGNOR, Sparser, phosphoELM; PMID 11818547, 12000790, 12051714, 12114015, 11955436, 12957350, 16039586, 16293724, 16520547, 18070361, 19223551, 19303846, 19631635, 19711366, 20137080, 20140245, 20215423, 20302655, 20688898, 21329734, 21562161, 22074601, 22415718, 22662165, 23056571, 23076981, 23151663, 23552738, 23770025, 23778311, 24403311, 24913829, 24931005, 25136145, 25482131, 25546293, 25644994, 26189775, 26453498, 26892600, 26905812, 26910375, 27068260, 27098453, 27281614, 27462866, 27768599, 28430641, 28529629, 30143633, 30279527, 30605343, 32474680, 32575075, 32695004, 32814878, 33052244, 33918146]; APC [BEL-Large-Corpus, HPRD, KEA, PhosphoSite, REACH, RLIMS-P, SIGNOR, Sparser, phosphoELM; PMID 11818547, 12000790, 12051714, 12114015, 11955436, 12957350, 16039586, 16293724, 16520547, 18070361, 19223551, 19303846, 19631635, 19711366, 20137080, 20140245, 20215423, 20302655, 20688898, 21329734, 21562161, 22074601, 22415718, 22662165, 23056571, 23076981, 23151663, 23552738, 23770025, 23778311, 24403311, 24913829, 24931005, 25136145, 25482131, 25546293, 25644994, 26189775, 26453498, 26892600, 26905812, 26910375, 27068260, 27098453, 27281614, 27462866, 27768599, 28430641, 28529629, 30143633, 30279527, 30605343, 32474680, 32575075, 32695004, 32814878, 33052244, 33918146]; AXIN1 [BEL-Large-Corpus, HPRD, KEA, PhosphoSite, REACH, RLIMS-P, SIGNOR, Sparser, phosphoELM; PMID 11818547, 12000790, 12051714, 12114015, 11955436, 12957350, 16039586, 16293724, 16520547, 18070361, 19223551, 19303846, 19631635, 19711366, 20137080, 20140245, 20215423, 20302655, 20688898, 21329734, 21562161, 22074601, 22415718, 22662165, 23056571, 23076981, 23151663, 23552738, 23770025, 23778311, 24403311, 24913829, 24931005, 25136145, 25482131, 25546293, 25644994, 26189775, 26453498, 26892600, 26905812, 26910375, 27068260, 27098453, 27281614, 27462866, 27768599, 28430641, 28529629, 30143633, 30279527, 30605343, 32474680, 32575075, 32695004, 32814878, 33052244, 33918146]; GSK3A [HPRD, KEA, PhosphoSite, phosphoELM; PMID 11818547, 12000790, 12051714, 12114015]; PRKCA [REACH, SIGNOR; PMID 25058461, 32294900]; MAPK8 [HPRD, PhosphoSite, REACH, phosphoELM; PMID 22369945]; CHUK [HPRD, PhosphoSite, phosphoELM]
139. Phosphorylation at Ser45 by CSNK1A1 [HPRD, KEA, NCI-PID, PhosphoSite, REACH, RLIMS-P, SIGNOR, Sparser, phosphoELM; PMID 11955436, 12000790, 11818547, 12114015, 10023673, 10488109, 14966280, 19623618, 19711366, 20419129, 20561505, 20699366, 22025562, 22682247, 23076981, 23531534, 23687614, 23690993, 23744610, 23778311, 24038789, 24594309, 24648413, 24904820, 25500543, 25546293, 26189775, 26604501, 26862734, 27488834, 27672271, 27768599, 28430641, 29495399, 29793495, 30038030, 30146162, 31147959, 31547062, 31656861, 32041324, 32111827, 32659938, 32695004, 32824859, 33361109, 33619734, 33839689, 9312064, 9482734]; GSK3B [KEA, REACH, RLIMS-P, Sparser; PMID 11818547, 11955436, 12000790, 12114015, 11967263, 12051714, 17053159, 20140245, 20688898, 22074601, 22640743, 23056571, 23721711, 23804296, 24501426, 25136145, 25352148, 26189775, 27158593, 27281614, 27672271, 28948000, 28977889, 29455668, 33490067]; CSNK1E [HPRD, KEA, NCI-PID, PhosphoSite, RLIMS-P, SIGNOR, phosphoELM; PMID 11818547, 11955436, 12000790, 12114015, 17570479, 10023673, 10488109, 12176352, 12417018, 14966280, 9312064, 9482734]; CSNK1D [HPRD, KEA, NCI-PID, PhosphoSite, SIGNOR, phosphoELM; PMID 11818547, 11955436, 12000790, 12114015, 10023673, 10488109, 14966280, 9312064, 9482734]; CSNK1A1L [KEA, SIGNOR; PMID 11818547, 11955436, 12000790, 12114015]; CSNK1G2 [HPRD, KEA, PhosphoSite, phosphoELM; PMID 11818547, 11955436, 12000790, 12114015]; CSNK1G1 [KEA; PMID 11818547, 11955436, 12000790, 12114015]; CSNK1G3 [KEA; PMID 11818547, 11955436, 12000790, 12114015]; PRKCZ [PhosphoSite, SIGNOR; PMID 25660024]; CCND1 [HPRD, KEA, PhosphoSite, REACH, SIGNOR, Sparser, phosphoELM; PMID 17208333]; CDK6 [HPRD, KEA, PhosphoSite, REACH, SIGNOR, Sparser, phosphoELM; PMID 17208333]; PRKACA [HPRD, PhosphoSite, phosphoELM]; CHUK [HPRD, PhosphoSite, phosphoELM]; TTBK2 [HPRD, PhosphoSite, phosphoELM]; TTBK1 [HPRD, PhosphoSite, phosphoELM]; VRK1 [HPRD, PhosphoSite, phosphoELM]; VRK2 [HPRD, PhosphoSite, phosphoELM]; VRK3 [HPRD, PhosphoSite, phosphoELM]
140. Acetylation at Lys49 by CREBBP [HPRD; PMID 11973335]
141. Phosphorylation at Ser60 by PLK1 [PhosphoSite, Sparser; PMID 34585824]
142. Phosphorylation at Tyr64 by PTK6 [PhosphoSite, REACH, SIGNOR, Sparser, dbPTM; PMID 20026641]; JAK3 [PhosphoSite, REACH, SIGNOR, Sparser; PMID 28821617]
143. Dephosphorylation at Tyr86 by PTPN6 [SIGNOR; PMID 20840866]
144. Phosphorylation at Tyr86 by SRC [HPRD, KEA, NCI-PID, PhosphoSite, REACH, RLIMS-P, SIGNOR, Sparser, phosphoELM; PMID 10593980, 11279024, 11836526, 12571228, 14517306, 20840866, 25164010]; CSK [dbPTM; PMID 11279024]; JAK3 [PhosphoSite, REACH, SIGNOR, Sparser; PMID 28821617]; ABL1 [HPRD, PhosphoSite, phosphoELM]
145. Phosphorylation at Thr102 by CSNK2A1 [HPRD, KEA, PhosphoSite, SIGNOR, phosphoELM; PMID 12432063]; CSNK2B [HPRD, KEA, PhosphoSite, SIGNOR, phosphoELM; PMID 12432063]; CSNK2A2 [HPRD, KEA, PhosphoSite, SIGNOR, phosphoELM; PMID 12432063]
146. Phosphorylation at Thr112 by PRKD1 [HPRD, PhosphoSite, REACH, RLIMS-P, SIGNOR, Sparser, phosphoELM; PMID 19141652, 22511927, 26895471]; CSNK2A1 [HPRD, KEA, PhosphoSite, RLIMS-P, SIGNOR, phosphoELM; PMID 12432063]; CSNK2B [HPRD, KEA, PhosphoSite, SIGNOR, phosphoELM; PMID 12432063]; CSNK2A2 [HPRD, KEA, PhosphoSite, SIGNOR, phosphoELM; PMID 12432063]
147. Phosphorylation at Thr120 by PRKD1 [PhosphoSite, REACH, RLIMS-P, SIGNOR; PMID 19141652, 26895471, 29108267]
148. Phosphorylation at Tyr142 by FYN [HPRD, KEA, PhosphoNetworks, PhosphoSite, REACH, SIGNOR, Sparser, dbPTM, phosphoELM; PMID 12640114, 19305742, 22264731, 22340496, 24511551, 25803041, 26509276, 33987980, 20026641]; FER [HPRD, KEA, NCI-PID, PhosphoSite, REACH, SIGNOR, Sparser, phosphoELM; PMID 12640114, 14517306, 19047464, 19166962, 22264731, 22340496, 22605996, 24511551, 25803041]; PTK2 [PhosphoSite, REACH, SIGNOR, Sparser; PMID 22264731, 26274564, 27292568, 28057793, 28067792, 30134553]; PTK6 [HPRD, PhosphoSite, REACH, RLIMS-P, SIGNOR, Sparser, dbPTM, phosphoELM; PMID 20026641, 22264731, 23398121, 12640114]; EGFR [PhosphoSite, REACH, SIGNOR, Sparser; PMID 22558232, 33605517]; FGFR3 [PhosphoSite, REACH, Sparser; PMID 22558232, 33605517]; FGFR2 [PhosphoSite, REACH, Sparser; PMID 22558232, 33605517]; NTRK1 [PhosphoSite, REACH, SIGNOR, Sparser; PMID 22558232]
149. Phosphorylation at Ser191 by MAPK9 [NCI-PID, REACH, SIGNOR, Sparser; PMID 18423204, 18604449, 22074626, 25639486, 30404206]; CDK5 [HPRD, PhosphoSite, REACH, RLIMS-P, SIGNOR, Sparser, dbPTM; PMID 26509276, 17009320]
150. Phosphorylation at Ser246 by CDK5 [PhosphoSite, REACH, RLIMS-P, SIGNOR, Sparser, dbPTM; PMID 26509276, 17009320]
151. Phosphorylation at Tyr331 by PTK6 [PhosphoSite, REACH, SIGNOR, Sparser, dbPTM; PMID 20026641]
152. Phosphorylation at Thr332 by CAMK2B [SIGNOR; PMID 24117889]; CAMK2A [PhosphoSite]
153. Phosphorylation at Tyr333 by SRC [PhosphoSite, REACH, SIGNOR, Sparser; PMID 22056988, 22200182, 22515442, 24508027, 25041845]; PTK6 [PhosphoSite, REACH, SIGNOR, Sparser; PMID 20026641]
154. Phosphorylation at Thr393 by CSNK2A1 [HPRD, KEA, PhosphoSite, SIGNOR, phosphoELM; PMID 12700239]; CSNK2A2 [HPRD, KEA, PhosphoSite, phosphoELM; PMID 12700239]
155. Phosphorylation at Thr472 by CAMK2B [SIGNOR; PMID 24117889]; CAMK2A [PhosphoSite]
156. Phosphorylation at Tyr489 by ABL1 [BEL-Large-Corpus, PhosphoSite, RLIMS-P, Sparser; PMID 16099633, 17618275, 20840866]
157. Phosphorylation at Ser552 by AKT1 [HPRD, PhosphoSite, REACH, SIGNOR, Sparser, phosphoELM; PMID 17287208, 20858269, 21402455, 25210120, 30918250, 32272583, 32860047, 33303690]; AKT2 [HPRD, PhosphoSite, SIGNOR, Sparser, phosphoELM; PMID 17287208, 33303690]; RPS6KA5 [REACH, SIGNOR, Sparser; PMID 27196759, 28245913]; CAMK2B [SIGNOR; PMID 24117889]; PRKACA [HPRD, PhosphoSite, SIGNOR, phosphoELM; PMID 16476742]; PRKCZ [SIGNOR; PMID 25660024]; AURKA [SIGNOR, Sparser; PMID 25217103]; PAK1 [PhosphoSite, REACH; PMID 26700621]; CAMK2A [HPRD, PhosphoSite, phosphoELM]
158. Phosphorylation at Ser605 by MAPK9 [REACH, SIGNOR, Sparser; PMID 18423204, 18604449, 22074626, 25639486, 30404206, 32299434]; MAPK12 [PhosphoSite, Sparser; PMID 32895507]
159. Dephosphorylation at Tyr654 by PTPN6 [SIGNOR; PMID 20840866]
160. Phosphorylation at Tyr654 by SRC [HPRD, KEA, NCI-PID, PhosphoSite, REACH, RLIMS-P, SIGNOR, Sparser, phosphoELM; PMID 10593980, 11279024, 11836526, 12408824, 12571228, 16831887, 20840866, 21195420, 21823612, 21903109, 22247700, 22264731, 22605996, 23640056, 23824743, 24816560, 25164010, 25500543, 25850673, 26453937, 26918136, 27177845, 27182643, 27203386, 27782880, 27824116, 28821617, 29125798, 29658569, 30177619, 30338037, 31829231, 32231574, 32848211, 33503805]; EGFR [BEL-Large-Corpus, HPRD, PhosphoSite, REACH, SIGNOR, Sparser, phosphoELM; PMID 16099633, 20858269, 21532887, 21903109, 22247700, 22480520, 24816560, 25164010, 26509276, 28035485, 29125798, 32346535]; ERBB2 [HPRD, PhosphoSite, REACH, SIGNOR, Sparser, phosphoELM; PMID 23576562, 26509276]; CSK [dbPTM; PMID 11279024]; ABL1 [HPRD, PhosphoSite, RLIMS-P, phosphoELM; PMID 24465953]
161. Polyubiquitination at Lys666 by APC [SIGNOR; PMID 20181957]; TBL1X [SIGNOR; PMID 20181957]; SKP1 [SIGNOR; PMID 20181957]; PUF60 [SIGNOR; PMID 20181957]; SIAH1 [SIGNOR; PMID 20181957]
162. Polyubiquitination at Lys671 by APC [SIGNOR; PMID 20181957]; TBL1X [SIGNOR; PMID 20181957]; SKP1 [SIGNOR; PMID 20181957]; PUF60 [SIGNOR; PMID 20181957]; SIAH1 [SIGNOR; PMID 20181957]
163. Phosphorylation at Ser675 by PAK1 [PhosphoSite, REACH, SIGNOR, Sparser; PMID 21822311, 23162742, 23543898, 25225063, 25472536, 25639486, 26547035, 27713506, 27910850, 28007610, 28423670, 31557964, 33171657, 33582796, 33796531, 33914026]; PAK4 [HPRD, PhosphoSite, REACH, SIGNOR, Sparser, phosphoELM; PMID 22173096, 23543898, 25335797, 25560280, 26068882, 28007610, 29207896, 29330094, 29399291, 30755582, 30897078, 33914026]; PRKACA [HPRD, PhosphoSite, SIGNOR, phosphoELM; PMID 16476742]; PRKCZ [SIGNOR; PMID 25660024]; AURKA [SIGNOR, Sparser; PMID 25217103]; MAP3K2 [PhosphoSite]
164. Phosphorylation at Ser715 by PRKCD [PhosphoSite, REACH, SIGNOR, Sparser; PMID 25639486, 32723561]
165. Phosphorylation at Ser718 by PLK1 [PhosphoSite, REACH, RLIMS-P, SIGNOR, Sparser; PMID 19001871]
166. Binding partners, no direction known: ACTN4 [IntAct, Lit-BM-17; PMID 16204054, 25241761]; AJAP1 [HPRD, InnateDB; PMID 14595118]; CA9 [BioGRID, HPRD; PMID 14567991]; CACYBP [BioGRID, Lit-BM-17; PMID 35184390, 11389839, 21466614, 25241761]; CDK5R1 [HINT, HPRD; PMID 10753743, 11168528]; CRYAB [BioGRID, HINT, IntAct; PMID 31638302, 22158051, 32814053]; CTBP1 [Cui2007, HINT, InnateDB, Wang; PMID 15525529, 31041561]; CTNNA1 [BioGRID, CA1, Cui2007, DIP, HINT, HPRD, InnateDB, IntAct, KEGG, SPIKE, Wang; PMID 7706414, 9512503, 12640114, 17098867, 24509793, 7954478, 14993280, 15294866, 15492215, 16184169, 17052462, 19941816, 26496610, 33961781, 35271311, 9110993, 16219695]; CTNNA2 [HINT, IntAct, Wang; PMID 17679699, 33961781, 36950384]; CTNNB1 [CancerCellMap, HINT, InnateDB, NetPath; PMID 8892228, 11136974, 11713476, 15327769, 15492215, 17052462, 22353711, 11955446, 12556497, 12799378, 15371335, 15684397, 19244247, 8120095, 8628279, 8638126, 9065403, 9488439]; CTNND1 [HINT, Wang; PMID 33961781, 35271311]; DDX25 [KEGG]; ELAVL1 [HINT, InnateDB; PMID 17040897, 22544606]; ERBIN [InnateDB, SPIKE; PMID 15123239, 12047349]; FHL2 [CancerCellMap, HPRD, Lit-BM-17, SPIKE; PMID 12466281, 16713569]; FUS [InnateDB, Lit-BM-17; PMID 16230076]; GLIS2 [DOMINO, HPRD, Lit-BM-17, SPIKE; PMID 17289029]; HDAC1 [BioGRID, HINT, InnateDB, SPIKE; PMID 19166851, 10958684]; HTT [IntAct, Lit-BM-17; PMID 17500595, 32814053, 20531388]; JUP [CancerCellMap, IntAct, Lit-BM-17, NetPath, Wang; PMID 8628279, 25241761, 11712088, 26496610, 9535896, 8120095]; LEO1 [HPRD, SPIKE; PMID 16630820, 17145710, 17599057]; MAGI1 [HPRD, Lit-BM-17; PMID 10772923]; MLLT10 [DIP, HINT, IntAct; PMID 21103407, 20203130]; MUC1 [BioGRID, HINT, HPRD, InnateDB, NetPath, SPIKE, Wang; PMID 12618757, 11152665, 11483589, 12750561, 9139698, 9819408, 11877440, 15221004, 14766232, 16546130, 17524503]; NCOA2 [HPRD, SPIKE; PMID 12588987]; NDRG1 [HPRD, SPIKE; PMID 17220478, 17145710]; NEURL2 [HINT, HPRD; PMID 14960280, 35551201]; NFKB1 [HINT, HPRD, InnateDB, IntAct, Lit-BM-17, SPIKE; PMID 15829968, 19358846, 17704137, 25241761]; NR5A1 [CancerCellMap, HPRD, Lit-BM-17; PMID 12554773]; NR5A2 [DIP, HINT, IntAct; PMID 22187462]
167. Binding partners, no direction known: PARD3 [Lit-BM-17, SPIKE; PMID 17057644, 25241761]; PECAM1 [HPRD, KEGG, Lit-BM-17, Wang; PMID 10801826, 25241761]; PPM1A [HPRD, MPPI; PMID 10644691]; PSEN2 [HPRD, MPPI; PMID 10037471]; PTPRC [HINT, IntAct, SPIKE; PMID 12370829, 19167335]; PTPRG [HINT, IntAct, SPIKE; PMID 21112398, 19167335]; RB1CC1 [ARN, Lit-BM-17; PMID 22751121]; RELA [HINT, InnateDB; PMID 22328140, 23273993, 24072822, 23785285]; RUNX3 [IntAct, SPIKE; PMID 18772112]; RUVBL2 [HINT, HPRD, InnateDB; PMID 11080158, 15829968]; SALL1 [CancerCellMap, HPRD; PMID 15158448]; SATB1 [DIP, IntAct, Lit-BM-17; PMID 20126258]; SKP1 [CancerCellMap, HINT, IntAct, Lit-BM-17, SPIKE, Wang; PMID 10023660, 10228155, 12820959, 18805092, 20181957, 25241761, 11389839, 21466614, 17145710]; SMAD2 [CancerCellMap, HPRD, InnateDB, SPIKE, Wang; PMID 12000714, 18952601]; SMAD3 [BioGRID, HPRD, NetPath, SPIKE, Wang; PMID 22241478, 12000714]; SMAD4 [CancerCellMap, HPRD, NetPath, SPIKE, Wang; PMID 12000714, 15292219]; SOX1 [CancerCellMap, HPRD, NetPath; PMID 15110721]; SPN [HPRD, InnateDB; PMID 15003504]; TAX1BP3 [BioGRID, HINT, HPRD, IntAct; PMID 18835279, 12874278, 33961781, 20211142]; TFAP2A [CancerCellMap, HPRD; PMID 15331612]; TOP2A [Lit-BM-17, SPIKE; PMID 16230076, 17983804]; TRB [KEGG]; TRB [KEGG]; TSHZ1 [Cui2007, Wang]; VCL [HINT, InnateDB, SPIKE; PMID 36950384, 9405455]; WWTR1 [HINT, IntAct; PMID 22234184, 23245942]; ZFYVE9 [HPRD, SPIKE; PMID 15231748]

Intercellular roles and location: cell adhesion, intracellular, plasma membrane, tight junction
SIGNOR pathways: Acute Myeloid Leukemia; Colorectal Carcinoma; GPCR_CRC; GPCR_HCC; Hepatocellular Tumor; Neurotransmitters release; Retinoic acid Signaling; Rhabdomyosarcoma; Tenascin-C in PDAC; Thyroid cancer; WNT Signaling
NetPath pathways: Androgen receptor (AR); B cell receptor (BCR); Brain-derived neurotrophic factor (BDNF); Corticotropin-releasing hormone (CRH); Fibroblast growth factor-1 (FGF1); Gastrin; Ghrelin; Hedgehog; Interleukin-5 (IL-5); Notch; T Cell Receptor (TCR); TNF-related weak inducer of apoptosis (TWEAK); Transforming growth factor beta (TGF-beta) receptor; Wnt
SignaLink pathways: T-cell receptor; TGF; WNT